Thiamine diphosphate biosynthesis in Chloroherpeton thalassium (strain ATCC 35110 / GB-78)

Class: Cofactor biosynthesis

Member: Thiazole synthase, gene thiG (Ctha_2046), UniProt B3QUZ7, EC 2.8.1.10
  [ThiS sulfur-carrier protein]-C-terminal-Gly-aminoethanethioate + 2-iminoacetate + 1-deoxy-D-xylulose 5-phosphate = [ThiS sulfur-carrier protein]-C-terminal Gly-Gly + 2-[(2R,5Z)-2-carboxy-4-methylthiazol-5(2H)-ylidene]ethyl phosphate + 2 H2O + H(+) [RHEA:26297]
  Location: Cytoplasm
  Function: Catalyzes the rearrangement of 1-deoxy-D-xylulose 5-phosphate (DXP) to produce the thiazole phosphate moiety of thiamine. Sulfur is provided by the thiocarboxylate moiety of the carrier protein ThiS. In vitro, sulfur can be provided by H(2)S.
  Evidence for the pathway: by sequence model

Sub-pathway: 4-methyl-5-(2-phosphoethyl)-thiazole from 5-(2-hydroxyethyl)-4-methylthiazole
Step 1 of 1: Hydroxyethylthiazole kinase, gene thiM (Ctha_1684), UniProt B3QT42, EC 2.7.1.50
  5-(2-hydroxyethyl)-4-methylthiazole + ATP = 4-methyl-5-(2-phosphooxyethyl)-thiazole + ADP + H(+) [RHEA:24212]
  Cofactors: Mg(2+)
  Function: Catalyzes the phosphorylation of the hydroxyl group of 4-methyl-5-beta-hydroxyethylthiazole (THZ).
  Evidence for the pathway: by sequence model
